alanosine
Homo sapiens, Comparative Toxicogenomics Database, MeSH C000082

Effects on cell and tissue processes:
- alanosine inhibits the reaction [imeglimin inhibits the reaction [Glucose results in increased apoptotic process]], in Islets of Langerhans (PMID 40638403)
